PDGFR-beta signaling pathway (part 1 of 2)

Organism: Homo sapiens
Source: NCI-Nature Pathway Interaction Database pdgfrbpathway

Outcomes:
- chemotaxis: inhibitors (-): PDGF-BB/PDGFRB (dimer) {active, form 3}
- focal adhesion assembly: activated by: RAP1/GDP {inactive}
- ruffle organization: activated by: Arp2/3 complex {active}
- cytoskeleton organization: activated by: PDGF-BB/PDGFRB (dimer)/NHERF1-2 {active}
- actin cytoskeleton reorganization: activated by: NCK1-2/p130 Cas
- receptor recycling: activated by: RAB4A/GTP {active}
- actin cytoskeleton organization: activated by: RAB5/GTP/RNTRE/alpha actinin 4 {active}
- actin cytoskeleton organization: activated by: Cortactin (CTTN) {O4'-phospho-L-tyrosine at 421, O4'-phospho-L-tyrosine at 466, O4'-phospho-L-tyrosine at 482}
- cell migration: activated by: c-Abl (ABL1) {active, O4'-phospho-L-tyrosine at 245, O4'-phospho-L-tyrosine at 412}

Steps (the source gives no order; links and order are inferred where one step's product is used by another), 131 in all:

Reaction 1: Complex assembly
Inputs: NHERF1-2 + PDGF-BB/PDGFRB (dimer) {active, form 1} [integral to membrane]
Outputs: PDGF-BB/PDGFRB (dimer)/NHERF1-2 {active} [integral to membrane]
Where:
  NHERF1-2 = any of NHERF1, NHERF2
  PDGF-BB/PDGFRB (dimer) {active, form 1} = complex of 2 PDGFB, 2 PDGFRB {O4'-phospho-L-tyrosine at 579, O4'-phospho-L-tyrosine at 581, O4'-phospho-L-tyrosine at 716, O4'-phospho-L-tyrosine at 740, O4'-phospho-L-tyrosine at 751, O4'-phospho-L-tyrosine at 763, O4'-phospho-L-tyrosine at 771, O4'-phospho-L-tyrosine at 775, O4'-phospho-L-tyrosine at 857, O4'-phospho-L-tyrosine at 1009, O4'-phospho-L-tyrosine at 1021}
  PDGF-BB/PDGFRB (dimer)/NHERF1-2 {active} = complex of NHERF1-2, 2 PDGFB, 2 PDGFRB {O4'-phospho-L-tyrosine at 579, O4'-phospho-L-tyrosine at 581, O4'-phospho-L-tyrosine at 716, O4'-phospho-L-tyrosine at 740, O4'-phospho-L-tyrosine at 751, O4'-phospho-L-tyrosine at 763, O4'-phospho-L-tyrosine at 771, O4'-phospho-L-tyrosine at 775, O4'-phospho-L-tyrosine at 857, O4'-phospho-L-tyrosine at 1009, O4'-phospho-L-tyrosine at 1021}
PMID: 11046132, 15161943, 12967325, 17229887
Next: step 2, cytoskeleton organization

Reaction 2: Complex assembly
Inputs: PDGF-BB/PDGFRB (dimer)/NHERF1-2 {active} [integral to membrane] + PTEN
Outputs: PDGF-BB/PDGFRB (dimer)/NHERF1-2/PTEN {active} [integral to membrane]
Where:
  PDGF-BB/PDGFRB (dimer)/NHERF1-2/PTEN {active} = complex of PTEN {active}, NHERF1-2, 2 PDGFB, 2 PDGFRB {O4'-phospho-L-tyrosine at 579, O4'-phospho-L-tyrosine at 581, O4'-phospho-L-tyrosine at 716, O4'-phospho-L-tyrosine at 740, O4'-phospho-L-tyrosine at 751, O4'-phospho-L-tyrosine at 763, O4'-phospho-L-tyrosine at 771, O4'-phospho-L-tyrosine at 775, O4'-phospho-L-tyrosine at 857, O4'-phospho-L-tyrosine at 1009, O4'-phospho-L-tyrosine at 1021}
PMID: 16456542
Next: step 5

Reaction 3
Inputs: PI3K Class I family
Outputs: PI3K Class I family {active} [plasma membrane]
Enzyme or catalyst: PDGF-BB/PDGFRB (dimer) {active, form 1} [integral to membrane]
Where:
  PI3K Class I family = any of PI3K p110-beta/p85-beta, PI3K-gamma/p101, PI3K p110-alpha/p85-beta, PI3K {form 2}, PI3K-beta, PI3K p110-delta/p85-beta, PI3K p110-beta/p55-gamma, PI3K p110-delta/p55-gamma, PI3K-gamma/p84, PI3K p110-alpha/p55-gamma, PI3K-delta
  PI3K {form 2} = complex of P110-alpha (PIK3CA), PIK3R1
  PI3K-beta = complex of PIK3R1, p110-beta (PIK3CB)
  PI3K-gamma/p84 = complex of PI3Kgamma (PIK3CG), p84 (PIK3R6)
  PI3K Class I family {active} = any of PI3K p110-beta/p85-beta, PI3K-gamma/p101, PI3K p110-alpha/p85-beta, PI3K {form 2}, PI3K-beta, PI3K p110-delta/p85-beta, PI3K p110-beta/p55-gamma, PI3K p110-delta/p55-gamma, PI3K-gamma/p84, PI3K p110-alpha/p55-gamma, PI3K-delta
PMID: 8382774, 8090789, 10633072, 7637810, 9637919, 11241670, 8086421
Next: step 8, step 4, step 7

Reaction 4
Inputs: PI-4-5-P2
Outputs: PI-3-4-5-P3
Compartment: plasma membrane
Enzyme or catalyst: PI3K Class I family {active}
Next: step 97, step 5, step 6, step 7

Reaction 5
Inputs: PI-3-4-5-P3
Outputs: PI-4-5-P2
Compartment: plasma membrane
Enzyme or catalyst: PDGF-BB/PDGFRB (dimer)/NHERF1-2/PTEN {active} [integral to membrane]
PMID: 16456542, 9593664
Next: step 106, step 4

Reaction 6: Transport with reaction
Inputs: p62DOK (DOK1) [cytoplasm]
Outputs: p62DOK (DOK1) {active, O4'-phospho-L-tyrosine at 362, O4'-phospho-L-tyrosine at 398} [plasma membrane]
Enzyme or catalyst: PI-3-4-5-P3 [plasma membrane]
PMID: 16537894, 11489946
Next: step 15

Reaction 7
Inputs: Eps8/ABI1/SOS1 {form 3}
Outputs: Eps8/ABI1/SOS1 {form 1}
Enzyme or catalyst: PI3K Class I family {active} [plasma membrane] | PI-3-4-5-P3 [plasma membrane]
Where:
  Eps8/ABI1/SOS1 {form 3} = complex of ABI1 {active}, Eps8, SOS1 {O4'-phospho-L-tyrosine}
  Eps8/ABI1/SOS1 {form 1} = complex of ABI1 {active}, Eps8, SOS1
PMID: 12515821, 10633072, 15107862, 11777939, 10499589
Next: step 95

Reaction 8: Complex assembly
Inputs: PI3K Class I family {active}
Compartment: plasma membrane
PMID: 10485711, 12958184

Reaction 9: Complex assembly
Inputs: SHP2 (PTPN11) + PDGF-BB/PDGFRB (dimer) {active, form 1} [integral to membrane]
Outputs: PDGF-BB/PDGFRB (dimer)/SHP2 {active} [integral to membrane]
Where:
  PDGF-BB/PDGFRB (dimer)/SHP2 {active} = complex of 2 PDGFB, 2 PDGFRB {O4'-phospho-L-tyrosine at 579, O4'-phospho-L-tyrosine at 581, O4'-phospho-L-tyrosine at 716, O4'-phospho-L-tyrosine at 740, O4'-phospho-L-tyrosine at 751, O4'-phospho-L-tyrosine at 763, O4'-phospho-L-tyrosine at 771, O4'-phospho-L-tyrosine at 775, O4'-phospho-L-tyrosine at 857, O4'-phospho-L-tyrosine at 1009, O4'-phospho-L-tyrosine at 1021}, SHP2 (PTPN11) {O4'-phospho-L-tyrosine at 542}
PMID: 8890167, 10391677, 8264620, 11896619
Next: step 11, step 10

Reaction 10: Complex assembly
Inputs: PDGF-BB/PDGFRB (dimer)/SHP2 {active} [integral to membrane] + GRB2/SOS1 {form 1} [cytoplasm]
Outputs: PDGF-BB/PDGFRB (dimer)/GRB2/SOS1/SHP2 {active} [integral to membrane]
Where:
  GRB2/SOS1 {form 1} = complex of Grb2, SOS1
  PDGF-BB/PDGFRB (dimer)/GRB2/SOS1/SHP2 {active} = complex of 2 PDGFB, 2 PDGFRB {O4'-phospho-L-tyrosine at 579, O4'-phospho-L-tyrosine at 581, O4'-phospho-L-tyrosine at 716, O4'-phospho-L-tyrosine at 740, O4'-phospho-L-tyrosine at 751, O4'-phospho-L-tyrosine at 763, O4'-phospho-L-tyrosine at 771, O4'-phospho-L-tyrosine at 775, O4'-phospho-L-tyrosine at 857, O4'-phospho-L-tyrosine at 1009, O4'-phospho-L-tyrosine at 1021}, SOS1 {active}, SHP2 (PTPN11) {O4'-phospho-L-tyrosine at 542}, Grb2
PMID: 8264620
Next: step 27

Reaction 11
Inputs: PAG1 {active, O4'-phospho-L-tyrosine}
Outputs: PAG1 {inactive}
Enzyme or catalyst: PDGF-BB/PDGFRB (dimer)/SHP2 {active} [integral to membrane]
PMID: 14967142
Next: step 12

Reaction 12
Inputs: CSK
Outputs: CSK {active} [plasma membrane]
Enzyme or catalyst: PAG1 {active}
Inhibitors (-): PAG1 {inactive}
PMID: 14967142
Next: step 13

Reaction 13
Inputs: Src Family Kinases-active (LCK) {active} [plasma membrane]
Outputs: Src family kinases {inactive}
Enzyme or catalyst: CSK {active} [plasma membrane]
Where:
  Src Family Kinases-active (LCK) {active} = any of Fgr {active, O4'-phospho-L-tyrosine at 412}, Lyn {active, O4'-phospho-L-tyrosine at 396}, Lck {active, O4'-phospho-L-tyrosine at 393}, Yes (YES1) {active, O4'-phospho-L-tyrosine at 425}, Blk {active, O4'-phospho-L-tyrosine at 388}, Hck {active, O4'-phospho-L-tyrosine at 410}, Src {active, O4'-phospho-L-tyrosine at 419}, Fyn {active, O4'-phospho-L-tyrosine at 420}
  Src family kinases {inactive} = any of Fgr, Lyn, Lck, Yes (YES1), Blk, Hck, Src, Fyn
PMID: 16537894, 11489946, 14967142
Next: step 14

Reaction 14
Inputs: Src family kinases {inactive}
Outputs: Src Family Kinases-active (LCK) {active} [plasma membrane]
Enzyme or catalyst: PDGF-BB/PDGFRB (dimer) {active, form 1} [integral to membrane]
Inhibitors (-): SLAP
PMID: 7730365, 10779329, 7477410, 1696179, 11074000, 9742401, 16537894, 2415973, 18799748, 9425276, 18193084
Next: step 17, step 19, step 15, step 22, step 18, step 110, step 13

Reaction 15
Inputs: p62DOK (DOK1) {active, O4'-phospho-L-tyrosine at 362, O4'-phospho-L-tyrosine at 398}
Outputs: p62DOK (DOK1) {active, O4'-phospho-L-tyrosine at 362, O4'-phospho-L-tyrosine at 398, O4'-phospho-L-tyrosine at 449}
Compartment: plasma membrane
Enzyme or catalyst: Src Family Kinases-active (LCK) {active}
PMID: 16537894, 11489946, 11841937
Next: step 16

Reaction 16: Transport with reaction
Inputs: CSK [cytoplasm]
Outputs: CSK {active} [plasma membrane]
Enzyme or catalyst: p62DOK (DOK1) {active, O4'-phospho-L-tyrosine at 362, O4'-phospho-L-tyrosine at 398, O4'-phospho-L-tyrosine at 449} [plasma membrane]
PMID: 16537894
Next: step 13

Reaction 17
Inputs: c-Abl (ABL1)
Outputs: c-Abl (ABL1) {active, O4'-phospho-L-tyrosine at 245, O4'-phospho-L-tyrosine at 412}
Enzyme or catalyst: Src Family Kinases-active (LCK) {active} [plasma membrane]
PMID: 11847100, 16076903
Next: step 74, cell migration

Reaction 18
Inputs: VAV2
Outputs: VAV2 {active, O4'-phospho-L-tyrosine}
Enzyme or catalyst: Src Family Kinases-active (LCK) {active} [plasma membrane]
PMID: 16537894, 11389443
Next: step 75

Reaction 19
Inputs: afadin (AFDN)
Outputs: afadin (AFDN) {phosphorylated residue}
Enzyme or catalyst: Src Family Kinases-active (LCK) {active} [plasma membrane]
PMID: 17971444
Next: step 20

Reaction 20: Complex assembly
Inputs: SHP2 (PTPN11) + afadin (AFDN) {phosphorylated residue}
Outputs: afadin/SHP2 {active}
Where:
  afadin/SHP2 {active} = complex of afadin (AFDN) {phosphorylated residue}, SHP2 (PTPN11) {active}
PMID: 17971444
Next: step 21

Reaction 21
Inputs: PDGF-BB/PDGFRB (dimer) {active, form 1}
Outputs: PDGF-BB/PDGFRB (dimer) {inactive, form 1}
Compartment: integral to membrane
Enzyme or catalyst: afadin/SHP2 {active}
Activated by: the process protein tyrosine phosphatase activity
Where:
  PDGF-BB/PDGFRB (dimer) {inactive, form 1} = complex of 2 PDGFB, 2 PDGFRB {O4'-phospho-L-tyrosine at 579, O4'-phospho-L-tyrosine at 581, O4'-phospho-L-tyrosine at 716, O4'-phospho-L-tyrosine at 763, O4'-phospho-L-tyrosine at 775, O4'-phospho-L-tyrosine at 857, O4'-phospho-L-tyrosine at 1009, O4'-phospho-L-tyrosine at 1021}
PMID: 7545675, 17971444, 11896619

Reaction 22
Inputs: STAT3
Outputs: STAT3 {O4'-phospho-L-tyrosine at 705, O4'-phospho-L-tyrosine at 727} [cytoplasm]
Enzyme or catalyst: Src Family Kinases-active (LCK) {active} [plasma membrane] | PDGF-BB/PDGFRB (dimer) {active, form 1} [integral to membrane]
PMID: 10815799, 9484840, 9344858, 11404481
Next: step 115

Reaction 23: Complex assembly
Inputs: PDGF-BB/PDGFRB (dimer) {active, form 1} [integral to membrane] + p52 SHC (SHC1) [cytoplasm]
Outputs: PDGF-BB/PDGFRB (dimer)/p52 SHC {active} [integral to membrane]
Where:
  PDGF-BB/PDGFRB (dimer)/p52 SHC {active} = complex of p52 SHC (SHC1) {O4'-phospho-L-tyrosine at 317}, 2 PDGFB, 2 PDGFRB {O4'-phospho-L-tyrosine at 579, O4'-phospho-L-tyrosine at 581, O4'-phospho-L-tyrosine at 716, O4'-phospho-L-tyrosine at 740, O4'-phospho-L-tyrosine at 751, O4'-phospho-L-tyrosine at 763, O4'-phospho-L-tyrosine at 771, O4'-phospho-L-tyrosine at 775, O4'-phospho-L-tyrosine at 857, O4'-phospho-L-tyrosine at 1009, O4'-phospho-L-tyrosine at 1021}
PMID: 8084588, 8890167, 7983024, 8195171
Next: step 24

Reaction 24: Complex assembly
Inputs: PDGF-BB/PDGFRB (dimer)/p52 SHC {active} [integral to membrane] + GRB2/SOS1 {form 1} [cytoplasm]
Outputs: PDGF-BB/PDGFRB (dimer)/p52 SHC/GRB2/SOS1 {active} [integral to membrane]
Where:
  PDGF-BB/PDGFRB (dimer)/p52 SHC/GRB2/SOS1 {active} = complex of SOS1 {active}, p52 SHC (SHC1) {O4'-phospho-L-tyrosine at 317}, 2 PDGFB, 2 PDGFRB {O4'-phospho-L-tyrosine at 579, O4'-phospho-L-tyrosine at 581, O4'-phospho-L-tyrosine at 716, O4'-phospho-L-tyrosine at 740, O4'-phospho-L-tyrosine at 751, O4'-phospho-L-tyrosine at 763, O4'-phospho-L-tyrosine at 771, O4'-phospho-L-tyrosine at 775, O4'-phospho-L-tyrosine at 857, O4'-phospho-L-tyrosine at 1009, O4'-phospho-L-tyrosine at 1021}, Grb2
PMID: 8084588, 7983024, 8195171
Next: step 28

Reaction 25: Complex assembly
Inputs: PDGF-BB/PDGFRB (dimer) {active, form 1} [integral to membrane] + RasGAP (RASA1)
Outputs: PDGF-BB/PDGFRB (dimer)/RasGAP {active} [integral to membrane]
Where:
  PDGF-BB/PDGFRB (dimer)/RasGAP {active} = complex of 2 PDGFB, 2 PDGFRB {O4'-phospho-L-tyrosine at 579, O4'-phospho-L-tyrosine at 581, O4'-phospho-L-tyrosine at 716, O4'-phospho-L-tyrosine at 740, O4'-phospho-L-tyrosine at 751, O4'-phospho-L-tyrosine at 763, O4'-phospho-L-tyrosine at 771, O4'-phospho-L-tyrosine at 775, O4'-phospho-L-tyrosine at 857, O4'-phospho-L-tyrosine at 1009, O4'-phospho-L-tyrosine at 1021}, RasGAP (RASA1) {O4'-phospho-L-tyrosine at 615}
PMID: 8382774, 2480526, 10229199, 2157284, 2156626
Next: step 36, step 26

Reaction 26
Inputs: RAS family/GDP {active} [plasma membrane]
Outputs: RAS family/GDP {inactive} + Phosphate
Enzyme or catalyst: PDGF-BB/PDGFRB (dimer)/RasGAP {active} [integral to membrane]
Where:
  RAS family/GDP {active} = complex of RAS family, GTP
  RAS family = any of H-RAS isoform 2 (HRAS), K-RAS isoform 2A (KRAS), H-RAS isoform 1 (HRAS), K-RAS isoform 2B (KRAS), N-RAS (NRAS)
  RAS family/GDP {inactive} = complex of GDP, RAS family
PMID: 2122974, 10229199, 8290262, 11896619
Next: step 27, step 28, actin cytoskeleton reorganization

Reaction 27
Inputs: RAS family/GDP {inactive} + GTP
Outputs: GDP + RAS family/GDP {active} [plasma membrane]
Enzyme or catalyst: PDGF-BB/PDGFRB (dimer)/GRB2/SOS1/SHP2 {active} [integral to membrane]
PMID: 2122974, 10391677, 8264620, 7622571
Next: step 29, step 31, step 26, step 32, step 34

Reaction 28
Inputs: RAS family/GDP {inactive} + GTP
Outputs: GDP + RAS family/GDP {active} [plasma membrane]
Enzyme or catalyst: PDGF-BB/PDGFRB (dimer)/p52 SHC/GRB2/SOS1 {active} [integral to membrane]
PMID: 8084588, 2122974, 7983024, 8195171
Next: step 29, step 31, step 26, step 32, step 34

Reaction 29: Transport with reaction
Inputs: BRAF {inactive} [cytoplasm]
Outputs: BRAF {active} [plasma membrane]
Enzyme or catalyst: IQGAP1 | RAS family/GDP {active} [plasma membrane]
PMID: 17563371, 16135787
Next: step 30

Reaction 30
Inputs: MEK1-2
Outputs: MEK1-2-active (MAP2K1) {active}
Enzyme or catalyst: BRAF {active} [plasma membrane]
Where:
  MEK1-2 = any of MEK1 (MAP2K1), MEK2 (MAP2K2)
  MEK1-2-active (MAP2K1) {active} = any of MEK1 (MAP2K1) {O-phospho-L-serine at 218, O-phospho-L-serine at 222}, MEK2 (MAP2K2) {O-phospho-L-serine at 222, O-phospho-L-serine at 226}
PMID: 7706312, 7731720, 17563371, 16135787
Next: step 55

Reaction 31: Complex assembly
Inputs: BRAF/14-3-3 (dimer) {inactive} [cytoplasm]
Outputs: BRAF/14-3-3 {active} [plasma membrane] + 14-3-3 family [cytoplasm]
Enzyme or catalyst: RAS family/GDP {active} [plasma membrane] | KSR (KSR1) {active} [plasma membrane]
Where:
  BRAF/14-3-3 (dimer) {inactive} = complex of BRAF {O-phospho-L-serine at 446}, 2 14-3-3 family
  14-3-3 family = any of YWHAH, YWHAZ, YWHAQ, YWHAS (SFN), 14-3-3 E (YWHAE), YWHAG, YWHAB
  BRAF/14-3-3 {active} = complex of BRAF {O-phospho-L-serine at 446, O-phospho-L-threonine at 598, O-phospho-L-serine at 601}, 14-3-3 family
PMID: 15710605, 12932319, 19933846, 8601312, 19541618
Next: step 33, step 49

Reaction 32: Complex assembly
Inputs: RAF1/14-3-3 (dimer) {inactive} [cytoplasm]
Outputs: RAF1/14-3-3 {active} [plasma membrane] + 14-3-3 family [cytoplasm]
Enzyme or catalyst: PP2A {active} | KSR (KSR1) {active} [plasma membrane] | RAS family/GDP {active} [plasma membrane]
Activated by: the process protein serine/threonine phosphatase activity
Where:
  RAF1/14-3-3 (dimer) {inactive} = complex of RAF1 {O-phospho-L-serine at 259, O-phospho-L-serine at 621}, 2 14-3-3 family
  RAF1/14-3-3 {active} = complex of 14-3-3 family, RAF1 {O-phospho-L-serine at 338, O-phospho-L-threonine at 491, O-phospho-L-serine at 494, O-phospho-L-serine at 621}
  PP2A {active} = complex of PPP2R2B, PPP2CA, PPP2R1A
PMID: 12932319, 10205168, 7760835, 19933846, 19595761, 8601312, 19541618
Next: step 33, step 50

Reaction 33: Complex assembly
Inputs: RAF1/14-3-3 {active} + BRAF/14-3-3 {active}
Outputs: RAF1/BRAF/14-3-3/14-3-3 {active, form 1}
Compartment: plasma membrane
Where:
  RAF1/BRAF/14-3-3/14-3-3 {active, form 1} = complex of BRAF {O-phospho-L-serine at 446, O-phospho-L-threonine at 599, O-phospho-L-serine at 602}, 2 14-3-3 family, RAF1 {O-phospho-L-serine at 338, O-phospho-L-threonine at 491, O-phospho-L-serine at 494, O-phospho-L-serine at 621}
PMID: 16508002, 16364920, 19933846
Next: step 68

Reaction 34
Inputs: RAF1 {O-phospho-L-serine at 621}
Outputs: RAF1 {active}
Enzyme or catalyst: RAS family/GDP {active} [plasma membrane]
PMID: 10205168, 8340422
Next: step 35

Reaction 35
Inputs: MEK1-2
Outputs: MEK1-2-active (MAP2K1) {active}
Enzyme or catalyst: RAF1 {active}
Next: step 55

Reaction 36: Complex assembly
Inputs: PDGF-BB/PDGFRB (dimer)/RasGAP {active} [integral to membrane] + Src family kinases
Outputs: PDGF-BB/PDGFRB (dimer)/RasGAP/Src Family Kinases {active} [integral to membrane]
Where:
  Src family kinases = any of Fgr, Lyn, Lck, Yes (YES1), Blk, Hck, Src, Fyn
  PDGF-BB/PDGFRB (dimer)/RasGAP/Src Family Kinases {active} = complex of 2 PDGFB, Src family kinases {active}, 2 PDGFRB {O4'-phospho-L-tyrosine at 579, O4'-phospho-L-tyrosine at 581, O4'-phospho-L-tyrosine at 716, O4'-phospho-L-tyrosine at 740, O4'-phospho-L-tyrosine at 751, O4'-phospho-L-tyrosine at 763, O4'-phospho-L-tyrosine at 771, O4'-phospho-L-tyrosine at 775, O4'-phospho-L-tyrosine at 857, O4'-phospho-L-tyrosine at 1009, O4'-phospho-L-tyrosine at 1021}, RasGAP (RASA1) {O4'-phospho-L-tyrosine at 615}
  Src family kinases {active} = any of Fgr, Lyn, Lck, Yes (YES1), Blk, Hck, Src, Fyn
PMID: 10567236

Reaction 37: Transport with reaction
Inputs: SPHK1 [cytoplasm]
Outputs: SPHK1 {active} [plasma membrane]
Enzyme or catalyst: Ca2+ [cytoplasm]
PMID: 10463951
Next: step 38

Reaction 38
Inputs: sphingosine
Outputs: Sphingosine-1-phosphate [plasma membrane]
Enzyme or catalyst: SPHK1 {active} [plasma membrane]
PMID: 10463951, 8413613
Next: step 45, step 39

Reaction 39: Complex assembly
Inputs: Sphingosine-1-phosphate [plasma membrane] + S1P1 (S1PR1)
Outputs: S1P1/Sphingosine-1-phosphate {active} [plasma membrane]
Where:
  S1P1/Sphingosine-1-phosphate {active} = complex of Sphingosine-1-phosphate, S1P1 (S1PR1) {active}
PMID: 10463951, 8413613, 20600848, 11726541, 11709084, 11230698
Next: step 40

Reaction 40: Complex assembly
Inputs: PDGF-BB/PDGFRB (dimer) {active, form 1} [integral to membrane] + S1P1/Sphingosine-1-phosphate {active} [plasma membrane]
Outputs: S1P1/Sphingosine-1-phosphate/PDGF-BB/PDGFRB (dimer) {active} [integral to membrane]
Where:
  S1P1/Sphingosine-1-phosphate/PDGF-BB/PDGFRB (dimer) {active} = complex of Sphingosine-1-phosphate, S1P1 (S1PR1) {active}, PDGF-BB/PDGFRB {active}
PMID: 11726541, 11709084, 11230698
Next: step 41

Reaction 41
Inputs: Src family kinases
Outputs: Src Family Kinases-active (LCK) {active}
Enzyme or catalyst: S1P1/Sphingosine-1-phosphate/PDGF-BB/PDGFRB (dimer) {active} [integral to membrane]
PMID: 17349748, 11726541, 11709084, 11230698
Next: step 43, step 42

Reaction 42
Inputs: c-Abl (ABL1)
Outputs: c-Abl (ABL1) {active, O4'-phospho-L-tyrosine at 245, O4'-phospho-L-tyrosine at 412}
Enzyme or catalyst: Src Family Kinases-active (LCK) {active}
PMID: 16787943
Next: step 74, cell migration

Reaction 43
Inputs: c-Abl-Arg
Outputs: c-Abl-Arg {active}
Enzyme or catalyst: Src Family Kinases-active (LCK) {active}
PMID: 17306540
Next: step 44

Reaction 44
Inputs: Cortactin (CTTN)
Outputs: Cortactin (CTTN) {O4'-phospho-L-tyrosine at 421, O4'-phospho-L-tyrosine at 466, O4'-phospho-L-tyrosine at 482}
Enzyme or catalyst: c-Abl-Arg {active}
PMID: 17306540
Next: actin cytoskeleton organization

Reaction 45
Inputs: Sphingosine-1-phosphate
Compartment: plasma membrane
PMID: 20600848

Reaction 46: Complex assembly
Inputs: KSR/14-3-3 (dimer)/MEK1-2 {inactive, form 2} [cytoplasm]
Outputs: KSR/14-3-3 /MEK1-2 {inactive} [cytoplasm] + 14-3-3 family
Enzyme or catalyst: PP2A {active}
Activated by: the process protein serine/threonine phosphatase activity
Where:
  KSR/14-3-3 (dimer)/MEK1-2 {inactive, form 2} = complex of 14-3-3 (dimer), MEK1-2 {inactive}, KSR (KSR1) {O-phospho-L-serine at 297, O-phospho-L-serine at 392}
  MEK1-2 {inactive} = any of MEK1 (MAP2K1), MEK2 (MAP2K2)
  KSR/14-3-3 /MEK1-2 {inactive} = complex of MEK1-2 {inactive}, KSR (KSR1) {O-phospho-L-serine at 297}, 14-3-3 family
PMID: 12932319, 11741534
Next: step 47

Reaction 47: Transport with reaction
Inputs: KSR/14-3-3 /MEK1-2 {inactive} [cytoplasm]
Outputs: KSR/14-3-3 /MEK1-2 [plasma membrane]
Where:
  KSR/14-3-3 /MEK1-2 = complex of MEK1-2 {inactive}, KSR (KSR1) {O-phospho-L-serine at 297}, 14-3-3 family
PMID: 12932319
Next: step 48, step 49, step 50

Reaction 48
Inputs: KSR/14-3-3 /MEK1-2
Outputs: KSR/14-3-3 (dimer)/MEK1-2-active {active, form 2}
Compartment: plasma membrane
Enzyme or catalyst: RAF1/BRAF/14-3-3/14-3-3 {active, form 2}
Where:
  KSR/14-3-3 (dimer)/MEK1-2-active {active, form 2} = complex of MEK1-2-active (MAP2K1) {active}, KSR (KSR1) {O-phospho-L-serine at 297}, 2 14-3-3 family
  RAF1/BRAF/14-3-3/14-3-3 {active, form 2} = complex of BRAF {O-phospho-L-serine at 446, O-phospho-L-threonine at 599, O-phospho-L-serine at 602}, 2 14-3-3 (SFN), RAF1 {O-phospho-L-serine at 338, O-phospho-L-threonine at 491, O-phospho-L-serine at 494, O-phospho-L-serine at 621}
PMID: 7706312, 12932319, 19727074, 19933846, 19541618
Next: step 51

Reaction 49
Inputs: KSR/14-3-3 /MEK1-2
Outputs: KSR/14-3-3 (dimer)/MEK1-2-active {active, form 2}
Compartment: plasma membrane
Enzyme or catalyst: BRAF/14-3-3 {active}
PMID: 7706312, 7731720, 7760835, 19541618
Next: step 51

Reaction 50
Inputs: KSR/14-3-3 /MEK1-2
Outputs: KSR/14-3-3 (dimer)/MEK1-2-active {active, form 2}
Compartment: plasma membrane
Enzyme or catalyst: RAF1/14-3-3 {active}
PMID: 19541618
Next: step 51

Reaction 51
Inputs: Erk1-2
Outputs: Erk1-2-active (MAPK3) {active}
Enzyme or catalyst: KSR/14-3-3 (dimer)/MEK1-2-active {active, form 2} [plasma membrane]
Where:
  Erk1-2 = any of Erk1 (MAPK3), Erk2 (MAPK1)
  Erk1-2-active (MAPK3) {active} = any of Erk1 (MAPK3) {active, O-phospho-L-threonine at 201, O4'-phospho-L-tyrosine at 203}, Erk2 (MAPK1) {active, O-phospho-L-threonine at 182, O4'-phospho-L-tyrosine at 184}
PMID: 12932319, 10746662, 19933846, 19541618
Next: step 71, step 72, step 56, step 67, step 68, cell migration

Reaction 52
Inputs: PAK1
Outputs: PAK1 {active}
Enzyme or catalyst: PDGF-BB/PDGFRB (dimer) {active, form 1} [integral to membrane]
PMID: 15225553
Next: step 73, step 53

Reaction 53
Inputs: RAF1
Outputs: RAF1 {active, O-phospho-L-serine at 338}
Enzyme or catalyst: PAK1 {active}
PMID: 16129686
Next: step 54

Reaction 54
Inputs: MEK1-2
Outputs: MEK1-2-active (MAP2K1) {active}
Enzyme or catalyst: RAF1 {active, O-phospho-L-serine at 338}
PMID: 16129686
Next: step 55

Reaction 55
Inputs: Erk1-2
Outputs: Erk1-2-active (MAPK3) {active}
Enzyme or catalyst: MEK1-2-active (MAP2K1) {active}
PMID: 12932319, 10746662, 19933846, 19541618
Next: step 71, step 72, step 56, step 67, step 68, cell migration

Reaction 56: Transport
Inputs: Erk1-2-active (MAPK3) {active}
Outputs: Erk1-2-active (MAPK3) {active} [nucleus]
PMID: 12972619, 7889942
Next: step 57, step 61

Reaction 57
Inputs: ELK1
Outputs: ELK1 {O-phospho-L-serine at 383, O-phospho-L-serine at 389}
Compartment: nucleus
Enzyme or catalyst: Erk1-2-active (MAPK3) {active}
PMID: 15014501, 8386592, 8262053, 7889942, 10716983, 8477450, 18334532, 8007980
Next: step 66, step 58

Reaction 58: Complex assembly
Inputs: SRF + ELK1 {O-phospho-L-serine at 383, O-phospho-L-serine at 389}
Outputs: ELK1/SRF
Compartment: nucleus
Where:
  ELK1/SRF = complex of ELK1 {O-phospho-L-serine at 383, O-phospho-L-serine at 389}, SRF
PMID: 7889942
Next: step 59

Reaction 59
Inputs: ELK1/SRF
Outputs: ELK1/SRF {active, form 1}
Compartment: nucleus
Enzyme or catalyst: RSK2 (RPS6KA3) {active, O-phospho-L-serine at 103}
Where:
  ELK1/SRF {active, form 1} = complex of ELK1 {O-phospho-L-serine at 383, O-phospho-L-serine at 389}, SRF
PMID: 10716983
Next: step 64, step 65, step 60

Reaction 60: Gene expression
Product: Fos
Compartment: nucleus
Activated by: ELK1/SRF {active, form 1}
PMID: 8477450, 10716983, 8262053, 8007980, 1310326
Next: step 63, step 61

Reaction 61
Inputs: Fos
Outputs: Fos {O-phospho-L-threonine at 232, O-phospho-L-threonine at 325, O-phospho-L-threonine at 331, O-phospho-L-serine at 374}
Compartment: nucleus
Enzyme or catalyst: Erk1-2-active (MAPK3) {active}
PMID: 12972619
Next: step 62

Reaction 62
Inputs: Fos {O-phospho-L-threonine at 232, O-phospho-L-threonine at 325, O-phospho-L-threonine at 331, O-phospho-L-serine at 374}
Compartment: nucleus
PMID: 7477410, 12972619

Reaction 63
Inputs: Fos
Compartment: nucleus

Reaction 64: Gene expression
Product: SM22 (TAGLN)
Activated by: SRF (dimer)/Myocardin {active} [nucleus]
Inhibitors (-): ELK1/SRF {active, form 1} [nucleus]
Where:
  SRF (dimer)/Myocardin {active} = complex of Myocardin (MYOCD), 2 SRF
PMID: 15014501

Reaction 65: Gene expression
Product: ACTA2
Activated by: SRF (dimer)/Myocardin {active} [nucleus]
Inhibitors (-): ELK1/SRF {active, form 1} [nucleus]
PMID: 15014501

Reaction 66
Inputs: SRF (dimer)/Myocardin {active} + ELK1 {O-phospho-L-serine at 383, O-phospho-L-serine at 389}
Outputs: ELK1/SRF {active, form 1} + Myocardin (MYOCD)
Compartment: nucleus
PMID: 15014501

Reaction 67
Inputs: STAT3
Outputs: STAT3 {O-phospho-L-serine at 727}
Enzyme or catalyst: Erk1-2-active (MAPK3) {active} | PKR (EIF2AK2) {active} | PDGF-BB/PDGFRB (dimer) {active, form 1} [integral to membrane]
PMID: 9343414, 11404481
Next: step 115

Reaction 68: Complex assembly
Inputs: RAF1/BRAF/14-3-3/14-3-3 {active, form 1}
Outputs: BRAF/14-3-3 {inactive, form 1} + RAF1/14-3-3 {inactive, form 1}
Compartment: plasma membrane
Enzyme or catalyst: Erk1-2-active (MAPK3) {active}
Where:
  BRAF/14-3-3 {inactive, form 1} = complex of BRAF {O-phospho-L-serine at 151, O-phospho-L-threonine at 401, O-phospho-L-serine at 446, O-phospho-L-threonine at 599, O-phospho-L-serine at 602, O-phospho-L-serine at 750, O-phospho-L-threonine at 753}, 14-3-3 family
  RAF1/14-3-3 {inactive, form 1} = complex of RAF1 {O-phospho-L-serine at 29, O-phospho-L-serine at 289, O-phospho-L-serine at 296, O-phospho-L-serine at 301, O-phospho-L-serine at 338, O-phospho-L-threonine at 491, O-phospho-L-serine at 494, O-phospho-L-serine at 621, O-phospho-L-serine at 642}, 14-3-3 family
PMID: 15664191, 14654779, 19933846, 19541618
Next: step 69, step 70

Reaction 69
Inputs: RAF1/14-3-3 {inactive, form 1} [plasma membrane]
Outputs: RAF1/14-3-3 {inactive, form 2} [cytoplasm]
Enzyme or catalyst: PIN1 {active} | PP2A {active}
Activated by: the process protein serine/threonine phosphatase activity
Where:
  RAF1/14-3-3 {inactive, form 2} = complex of RAF1 {O-phospho-L-serine at 621}, 14-3-3 family
PMID: 12932319, 15664191, 19933846

Reaction 70
Inputs: BRAF/14-3-3 {inactive, form 1} [plasma membrane]
Outputs: BRAF/14-3-3 {inactive, form 2} [cytoplasm]
Enzyme or catalyst: PIN1 {active} | PP2A {active}
Activated by: the process protein serine/threonine phosphatase activity
Where:
  BRAF/14-3-3 {inactive, form 2} = complex of BRAF {O-phospho-L-serine at 446}, 14-3-3 family
PMID: 19933846

Reaction 71
Inputs: BRAF {active}
Outputs: BRAF {inactive, O-phospho-L-threonine at 151, O-phospho-L-threonine at 401, O-phospho-L-serine at 750, O-phospho-L-threonine at 753}
Enzyme or catalyst: Erk1-2-active (MAPK3) {active}
PMID: 19541618

Reaction 72
Inputs: KSR/14-3-3 (dimer)/MEK1-2-active {active, form 1}
Outputs: KSR/14-3-3 (dimer)/MEK1-2 {inactive, form 1}
Compartment: plasma membrane
Enzyme or catalyst: Erk1-2-active (MAPK3) {active}
Where:
  KSR/14-3-3 (dimer)/MEK1-2-active {active, form 1} = complex of 14-3-3 (dimer), MEK1-2-active (MAP2K1) {active}, KSR (KSR1) {O-phospho-L-serine at 297}
  KSR/14-3-3 (dimer)/MEK1-2 {inactive, form 1} = complex of KSR (KSR1) {O-phospho-L-threonine at 260, O-phospho-L-threonine at 274, O-phospho-L-serine at 297, O-phospho-L-serine at 320, O-phospho-L-serine at 443}, 14-3-3 (dimer), MEK1-2 {inactive}
PMID: 19541618

Reaction 73: Complex assembly
Inputs: RHOGDI/RAC1/GDP {inactive}
Outputs: RAC1/GDP {inactive, form 1} + RHOGDI (ARHGDIA) {O-phospho-L-serine at 101, O-phospho-L-serine at 174}
Enzyme or catalyst: PAK1 {active}
Where:
  RHOGDI/RAC1/GDP {inactive} = complex of Rac1, RHOGDI (ARHGDIA), GDP
  RAC1/GDP {inactive, form 1} = complex of Rac1, GDP
PMID: 15225553
Next: step 88, step 96, step 93, step 74, step 75

Reaction 74
Inputs: RAC1/GDP {inactive, form 1} + GTP
Outputs: GDP + RAC1/GTP {active, form 1}
Enzyme or catalyst: c-Abl (ABL1) {active, O4'-phospho-L-tyrosine at 245, O4'-phospho-L-tyrosine at 412}
Where:
  RAC1/GTP {active, form 1} = complex of Rac1, GTP
PMID: 11847100, 16076903
Next: step 76, cell migration, ruffle organization, actin cytoskeleton reorganization, chemotaxis

Reaction 75
Inputs: RAC1/GDP {inactive, form 1} + GTP
Outputs: GDP + RAC1/GTP {active, form 1}
Enzyme or catalyst: VAV2 {active, O4'-phospho-L-tyrosine}
PMID: 18799748, 11389443
Next: step 76, cell migration, ruffle organization, actin cytoskeleton reorganization, chemotaxis

Reaction 76
Inputs: MKK4-MKK7
Outputs: MKK4-MKK7 {active}
Enzyme or catalyst: RAC1/GTP {active, form 1}
Where:
  MKK4-MKK7 = any of MKK7 (MAP2K7), MKK4 (MAP2K4)
  MKK4-MKK7 {active} = any of MKK7 (MAP2K7), MKK4 (MAP2K4)
PMID: 11847100, 16076903
Next: step 77

Reaction 77
Inputs: JNK family
Outputs: JNK family-active (MAPK8) {active}
Enzyme or catalyst: MKK4-MKK7 {active}
Where:
  JNK family = any of Jnk1 (MAPK8), JNK2 (MAPK9), JNK3 (MAPK10)
  JNK family-active (MAPK8) {active} = any of Jnk1 (MAPK8) {active, O-phospho-L-threonine at 183, O4'-phospho-L-tyrosine at 185}, JNK2 (MAPK9) {active, O-phospho-L-threonine at 183, O4'-phospho-L-tyrosine at 185}, JNK3 (MAPK10) {active, O-phospho-L-threonine at 221, O4'-phospho-L-tyrosine at 223}
PMID: 14523011, 11847100, 11489946, 16076903, 11389443
Next: step 78, cell migration

Reaction 78
Inputs: JUN/JUND
Outputs: JUN/JUND {active}
Compartment: nucleus
Enzyme or catalyst: JNK family-active (MAPK8) {active}
Where:
  JUN/JUND = complex of JUND, Jun
  JUN/JUND {active} = complex of JUND {phosphorylated residue}, Jun {O-phospho-L-serine at 63, O-phospho-L-serine at 73, O-phospho-L-threonine at 91, O-phospho-L-threonine at 93}
PMID: 14523011, 16076903
Next: step 79

Reaction 79: Gene expression
Product: MYC
Compartment: nucleus
Activated by: JUN/JUND {active}
PMID: 14523011, 11847100, 7477410, 16076903, 11389443
Next: step 80

Reaction 80
Inputs: MYC
Compartment: nucleus

Reaction 81: Complex assembly
Inputs: PDGF-BB/PDGFRB (dimer) {active, form 1} [integral to membrane] + Necl-5 (dimer) + alphav/beta3 Integrin [integral to membrane]
Outputs: PDGF-BB/PDGFRB (dimer)/alphav/beta3 Integrin/Necl-5 (dimer) {active} [cell leading edge]
Where:
  alphav/beta3 Integrin = complex of beta3 Integrin (ITGB3), alphaV Integrin (ITGAV)
  PDGF-BB/PDGFRB (dimer)/alphav/beta3 Integrin/Necl-5 (dimer) {active} = complex of beta3 Integrin (ITGB3), alphaV Integrin (ITGAV), 2 PDGFB, Necl-5 (dimer), 2 PDGFRB {O4'-phospho-L-tyrosine at 579, O4'-phospho-L-tyrosine at 581, O4'-phospho-L-tyrosine at 716, O4'-phospho-L-tyrosine at 740, O4'-phospho-L-tyrosine at 751, O4'-phospho-L-tyrosine at 763, O4'-phospho-L-tyrosine at 771, O4'-phospho-L-tyrosine at 775, O4'-phospho-L-tyrosine at 857, O4'-phospho-L-tyrosine at 1009, O4'-phospho-L-tyrosine at 1021}
PMID: 19589776, 18422604, 18298801
Next: step 82

Reaction 82
Inputs: Crk
Outputs: Crk {active} [cell leading edge]
Enzyme or catalyst: PDGF-BB/PDGFRB (dimer)/alphav/beta3 Integrin/Necl-5 (dimer) {active} [cell leading edge]
PMID: 18422604
Next: step 83

Reaction 83
Inputs: C3G (RAPGEF1)
Outputs: C3G (RAPGEF1) {active} [cell leading edge]
Enzyme or catalyst: Crk {active} [cell leading edge]
PMID: 18422604
Next: step 84

Reaction 84
Inputs: GTP + RAP1/GDP {inactive} [cell leading edge]
Outputs: Rap1/GTP {active} [cell leading edge] + GDP
Enzyme or catalyst: C3G (RAPGEF1) {active} [cell leading edge]
Where:
  RAP1/GDP {inactive} = complex of GDP, RAP1
  RAP1 = any of RAP1B, RAP1A
  Rap1/GTP {active} = complex of GTP, RAP1
PMID: 19589776, 18422604
Next: step 87, step 85, step 89

Reaction 85: Complex assembly
Inputs: Rap1/GTP {active} [cell leading edge] + afadin/SPA-1 [cytoplasm]
Outputs: SPA-1 (SIPA1) {active} [cell leading edge] + RAP1/GTP/afadin {active} [cell leading edge]
Where:
  afadin/SPA-1 = complex of SPA-1 (SIPA1) {inactive}, afadin (AFDN)
  RAP1/GTP/afadin {active} = complex of GTP, afadin (AFDN), RAP1
PMID: 19589776, 18422604
Next: step 86

Reaction 86
Inputs: Rap1/GTP {active}
Outputs: RAP1/GDP {inactive} + Phosphate
Enzyme or catalyst: SPA-1 (SIPA1) {active} [cell leading edge]
PMID: 19589776
Next: focal adhesion assembly

Reaction 87
Inputs: VAV2
Outputs: VAV2 {active} [cell leading edge]
Enzyme or catalyst: Rap1/GTP {active} [cell leading edge]
PMID: 18422604
Next: step 88

Reaction 88
Inputs: RAC1/GDP {inactive, form 1} + GTP
Outputs: GDP + RAC1/GTP {active, form 1} [cell leading edge]
Enzyme or catalyst: VAV2 {active} [cell leading edge]
PMID: 19589776, 18422604

Reaction 89
Inputs: ARAP1
Outputs: ARAP1 {active} [cell leading edge]
Enzyme or catalyst: Rap1/GTP {active} [cell leading edge]
PMID: 19589776
Next: step 90

Reaction 90
Inputs: RhoA/GTP {active} [cell leading edge]
Outputs: Phosphate + RhoA/GDP {inactive} [cell leading edge]
Enzyme or catalyst: ARAP1 {active} [cell leading edge]
Where:
  RhoA/GTP {active} = complex of GTP, RHOA
  RhoA/GDP {inactive} = complex of GDP, RHOA
PMID: 19589776

Reaction 91: Complex assembly
Inputs: GAB1/N-WASP [cytoplasm] + PDGF-BB/PDGFRB (dimer) {active, form 1} [integral to membrane]
Outputs: PDGF-BB/PDGFRB (dimer)/GAB1/N-WASP {active} [integral to membrane]
Where:
  GAB1/N-WASP = complex of GAB1, N-WASP (WASL)
  PDGF-BB/PDGFRB (dimer)/GAB1/N-WASP {active} = complex of 2 PDGFB, 2 PDGFRB {O4'-phospho-L-tyrosine at 579, O4'-phospho-L-tyrosine at 581, O4'-phospho-L-tyrosine at 716, O4'-phospho-L-tyrosine at 740, O4'-phospho-L-tyrosine at 751, O4'-phospho-L-tyrosine at 763, O4'-phospho-L-tyrosine at 771, O4'-phospho-L-tyrosine at 775, O4'-phospho-L-tyrosine at 857, O4'-phospho-L-tyrosine at 1009, O4'-phospho-L-tyrosine at 1021}, N-WASP (WASL), GAB1 {O4'-phospho-L-tyrosine at 407}
PMID: 14973141, 20332103
Next: step 92

Reaction 92: Complex assembly
Inputs: NCK1-2 [cytoplasm] + PDGF-BB/PDGFRB (dimer)/GAB1/N-WASP {active} [integral to membrane]
Outputs: PDGF-BB/PDGFRB (dimer)/GAB1/N-WASP/NCK1-2 {active, form 1} [integral to membrane]
Where:
  NCK1-2 = any of NCK2, NCK1
  PDGF-BB/PDGFRB (dimer)/GAB1/N-WASP/NCK1-2 {active, form 1} = complex of NCK1-2, 2 PDGFB, 2 PDGFRB {O4'-phospho-L-tyrosine at 579, O4'-phospho-L-tyrosine at 581, O4'-phospho-L-tyrosine at 716, O4'-phospho-L-tyrosine at 740, O4'-phospho-L-tyrosine at 751, O4'-phospho-L-tyrosine at 763, O4'-phospho-L-tyrosine at 771, O4'-phospho-L-tyrosine at 775, O4'-phospho-L-tyrosine at 857, O4'-phospho-L-tyrosine at 1009, O4'-phospho-L-tyrosine at 1021}, N-WASP (WASL), GAB1 {O4'-phospho-L-tyrosine at 407}
PMID: 14973141, 18765673, 20332103
Next: step 93, step 99

Reaction 93
Inputs: RAC1/GDP {inactive, form 1} + GTP
Outputs: RAC1/GTP {active, form 1} [plasma membrane] + GDP
Enzyme or catalyst: PDGF-BB/PDGFRB (dimer)/GAB1/N-WASP/NCK1-2 {active, form 1} [integral to membrane]
PMID: 14973141, 20332103
Next: step 97, step 99, step 101, cell migration

Reaction 94
Inputs: c-Abl (ABL1)
Outputs: c-Abl (ABL1) {active, O4'-phospho-L-tyrosine at 393}
Enzyme or catalyst: PLCgamma1 (PLCG1) {active, O4'-phospho-L-tyrosine at 783, O4'-phospho-L-tyrosine at 1253} [plasma membrane]
PMID: 12652307
Next: step 97, step 95, step 103, step 104

Reaction 95
Inputs: Eps8/ABI1/SOS1 {form 1}
Outputs: Eps8/ABI1/SOS1 {active}
Enzyme or catalyst: c-Abl (ABL1) {active, O4'-phospho-L-tyrosine at 393}
Where:
  Eps8/ABI1/SOS1 {active} = complex of ABI1 {active}, Eps8, SOS1 {active, O4'-phospho-L-tyrosine}
PMID: 15039778
Next: step 96

Reaction 96
Inputs: RAC1/GDP {inactive, form 1} + GTP
Outputs: RAC1/GTP {active, form 1} [plasma membrane] + GDP
Enzyme or catalyst: Eps8/ABI1/SOS1 {active}
PMID: 15039778, 12515821, 10499589
Next: step 97, step 99, step 101, cell migration

Reaction 97
Inputs: WAVE2/Nap1/Sra1/ABI1/HSPC300 {inactive} [cytoplasm]
Outputs: WAVE2/Nap1/Sra1/ABI1/HSPC300 {active} [cell leading edge]
Enzyme or catalyst: RAC1/GTP {active, form 1} [plasma membrane] | IRSP53 (BAIAP2) | c-Abl (ABL1) {active, O4'-phospho-L-tyrosine at 393} | PI-3-4-5-P3 [plasma membrane]
Where:
  WAVE2/Nap1/Sra1/ABI1/HSPC300 {inactive} = complex of Nap1 (NCKAP1), HSPC300 (BRK1), WAVE2 (WASF2), Sra1 (CYFIP2), ABI1
  WAVE2/Nap1/Sra1/ABI1/HSPC300 {active} = complex of Nap1 (NCKAP1), Sra1 (CYFIP2), ABI1 {O4'-phospho-L-tyrosine}, WAVE2 (WASF2) {active, O4'-phospho-L-tyrosine at 750}, HSPC300 (BRK1)
PMID: 15039778, 14765121, 11777939, 15657136, 15048123, 12181570
Next: step 98

Reaction 98
Inputs: Arp2/3 complex
Outputs: Arp2/3 complex {active}
Compartment: plasma membrane
Enzyme or catalyst: WAVE2/Nap1/Sra1/ABI1/HSPC300 {active} [cell leading edge]
Where:
  Arp2/3 complex = complex of ARPC5, ARPC3, ARPC4, ARP2 (ACTR2), ARPC1B, ARP3 (ACTR3), ARPC2
  Arp2/3 complex {active} = complex of ARPC5, ARPC3, ARPC4, ARP2 (ACTR2), ARPC1B, ARP3 (ACTR3), ARPC2
PMID: 15657136, 15048123
Next: ruffle organization

Reaction 99
Inputs: PDGF-BB/PDGFRB (dimer)/GAB1/N-WASP/NCK1-2 {active, form 1}
Outputs: PDGF-BB/PDGFRB (dimer)/GAB1/N-WASP/NCK1-2 {active, form 2}
Compartment: integral to membrane
Enzyme or catalyst: RAC1/GTP {active, form 1} [plasma membrane]
Where:
  PDGF-BB/PDGFRB (dimer)/GAB1/N-WASP/NCK1-2 {active, form 2} = complex of N-WASP (WASL) {active}, NCK1-2, 2 PDGFB, 2 PDGFRB {O4'-phospho-L-tyrosine at 579, O4'-phospho-L-tyrosine at 581, O4'-phospho-L-tyrosine at 716, O4'-phospho-L-tyrosine at 740, O4'-phospho-L-tyrosine at 751, O4'-phospho-L-tyrosine at 763, O4'-phospho-L-tyrosine at 771, O4'-phospho-L-tyrosine at 775, O4'-phospho-L-tyrosine at 857, O4'-phospho-L-tyrosine at 1009, O4'-phospho-L-tyrosine at 1021}, GAB1 {O4'-phospho-L-tyrosine at 407}
PMID: 20332103
Next: step 100

Reaction 100
Inputs: Arp2/3 complex
Outputs: Arp2/3 complex {active}
Compartment: plasma membrane
Enzyme or catalyst: PDGF-BB/PDGFRB (dimer)/GAB1/N-WASP/NCK1-2 {active, form 2} [integral to membrane]
PMID: 17182853, 20332103
Next: ruffle organization

Reaction 101: Transport
Inputs: p190RhoGAP (ARHGAP35)
Outputs: p190RhoGAP (ARHGAP35) [adherens junction]
Enzyme or catalyst: RAC1/GTP {active, form 1} [plasma membrane]
PMID: 17129786
Next: step 102

Reaction 102
Inputs: p190RhoGAP (ARHGAP35)
Compartment: adherens junction
PMID: 17129786

Reaction 103
Inputs: PDGF-BB/PDGFRB (dimer) {active, form 1}
Outputs: PDGF-BB/PDGFRB (dimer) {active, form 3}
Compartment: integral to membrane
Enzyme or catalyst: c-Abl (ABL1) {active, O4'-phospho-L-tyrosine at 393}
Where:
  PDGF-BB/PDGFRB (dimer) {active, form 3} = complex of 2 PDGFB, 2 PDGFRB {O4'-phospho-L-tyrosine at 579, O4'-phospho-L-tyrosine at 581, O4'-phospho-L-tyrosine at 686, O4'-phospho-L-tyrosine at 716, O4'-phospho-L-tyrosine at 740, O4'-phospho-L-tyrosine at 751, O4'-phospho-L-tyrosine at 763, O4'-phospho-L-tyrosine at 771, O4'-phospho-L-tyrosine at 775, O4'-phospho-L-tyrosine at 857, O4'-phospho-L-tyrosine at 934, O4'-phospho-L-tyrosine at 970, O4'-phospho-L-tyrosine at 1009, O4'-phospho-L-tyrosine at 1021}
PMID: 19275932
Next: chemotaxis

Reaction 104
Inputs: PLCgamma1 (PLCG1) {active, O4'-phospho-L-tyrosine at 783, O4'-phospho-L-tyrosine at 1253}
Outputs: PLCgamma1 (PLCG1) {inactive, O4'-phospho-L-tyrosine at 771, O4'-phospho-L-tyrosine at 783, O4'-phospho-L-tyrosine at 1003, O4'-phospho-L-tyrosine at 1253}
Compartment: plasma membrane
Enzyme or catalyst: c-Abl (ABL1) {active, O4'-phospho-L-tyrosine at 393}
PMID: 12652307

Reaction 105: Complex assembly
Inputs: PDGF-BB/PDGFRB (dimer) {active, form 1} [integral to membrane] + Cbl + PLCgamma1 (PLCG1) [plasma membrane]
Outputs: PDGF-BB/PDGFRB (dimer)/CBL {active} [integral to membrane] + PDGF-BB/PDGFRB (dimer)/PLCgamma1 {active, form 2} [integral to membrane]
Where:
  PDGF-BB/PDGFRB (dimer)/CBL {active} = complex of Cbl {O4'-phospho-L-tyrosine at 665, O4'-phospho-L-tyrosine at 709}, 2 PDGFB, 2 PDGFRB {O4'-phospho-L-tyrosine at 579, O4'-phospho-L-tyrosine at 581, O4'-phospho-L-tyrosine at 716, O4'-phospho-L-tyrosine at 740, O4'-phospho-L-tyrosine at 751, O4'-phospho-L-tyrosine at 763, O4'-phospho-L-tyrosine at 771, O4'-phospho-L-tyrosine at 775, O4'-phospho-L-tyrosine at 857, O4'-phospho-L-tyrosine at 1009, O4'-phospho-L-tyrosine at 1021}
  PDGF-BB/PDGFRB (dimer)/PLCgamma1 {active, form 2} = complex of PLCgamma1 (PLCG1) {active, O4'-phospho-L-tyrosine at 783, O4'-phospho-L-tyrosine at 1253}, 2 PDGFB, 2 PDGFRB {O4'-phospho-L-tyrosine at 579, O4'-phospho-L-tyrosine at 581, O4'-phospho-L-tyrosine at 716, O4'-phospho-L-tyrosine at 740, O4'-phospho-L-tyrosine at 751, O4'-phospho-L-tyrosine at 763, O4'-phospho-L-tyrosine at 771, O4'-phospho-L-tyrosine at 775, O4'-phospho-L-tyrosine at 857, O4'-phospho-L-tyrosine at 1009, O4'-phospho-L-tyrosine at 1021}
PMID: 17620338, 10362262, 1708307, 7678051
Next: step 106

Reaction 106
Inputs: PI-4-5-P2 [plasma membrane]
Outputs: IP3 + DAG
Enzyme or catalyst: PDGF-BB/PDGFRB (dimer)/PLCgamma1 {active, form 2} [integral to membrane]
PMID: 1708307
Next: step 109, step 107, step 111, step 112

Reaction 107
Inputs: PKC alpha (PRKCA) [cytoplasm]
Outputs: PKC alpha (PRKCA) {active}
Enzyme or catalyst: Ca2+ [cytoplasm] | DAG
PMID: 8486706, 11940581, 19369415, 18950621
Next: step 108

Reaction 108
Inputs: RAB4A/GDP {inactive} + GTP
Outputs: GDP + RAB4A/GTP {active}
Enzyme or catalyst: PKC alpha (PRKCA) {active}
Where:
  RAB4A/GDP {inactive} = complex of GDP, RAB4A
  RAB4A/GTP {active} = complex of GTP, RAB4A
PMID: 19369415
Next: receptor recycling

Reaction 109: Transport with reaction
Inputs: PKC delta (PRKCD) [cytoplasm]
Outputs: PKC delta (PRKCD) {active, O4'-phospho-L-tyrosine, O-phospho-L-threonine at 507, O-phospho-L-serine at 664} [plasma membrane]
Enzyme or catalyst: DAG
PMID: 7935392, 15677375, 20607592
Next: step 110

Reaction 110
Inputs: PKC delta (PRKCD) {active, O4'-phospho-L-tyrosine, O-phospho-L-threonine at 507, O-phospho-L-serine at 664}
Outputs: PKC delta (PRKCD) {active, O4'-phospho-L-tyrosine, O4'-phospho-L-tyrosine at 311, O-phospho-L-threonine at 507, O-phospho-L-serine at 664}
Compartment: plasma membrane
Enzyme or catalyst: Src Family Kinases-active (LCK) {active}
PMID: 10319993

Reaction 111: Transport
Inputs: Ca2+
Outputs: Ca2+ [cytoplasm]
Enzyme or catalyst: IP3
PMID: 1708307

Reaction 112: Transport with reaction
Inputs: PKC epsilon (PRKCE) [cytoplasm]
Outputs: PKC epsilon (PRKCE) {active} [plasma membrane]
Enzyme or catalyst: DAG
PMID: 8552594, 8486706, 11940581

Reaction 113
Inputs: Jak2
Outputs: Jak2 {active, O4'-phospho-L-tyrosine}
Enzyme or catalyst: PDGF-BB/PDGFRB (dimer) {active, form 1} [integral to membrane]
PMID: 8657151, 15322111, 12529382, 10207096
Next: step 114

Reaction 114
Inputs: STAT3
Outputs: STAT3 {O4'-phospho-L-tyrosine at 705, O4'-phospho-L-tyrosine at 727} [cytoplasm]
Enzyme or catalyst: Jak2 {active, O4'-phospho-L-tyrosine}
PMID: 15322111, 12529382, 10207096
Next: step 115

Reaction 115: Complex assembly
Inputs: 2 STAT3 {O4'-phospho-L-tyrosine at 705, O4'-phospho-L-tyrosine at 727} [cytoplasm] + 2 STAT3 {O-phospho-L-serine at 727}
Outputs: STAT3 (dimer)-active {active} [nucleus] + 2 STAT3 {O-phospho-L-serine at 727}
PMID: 15322111, 9343414, 12529382, 10815799, 9344858, 11404481
Next: step 116

Reaction 116: Gene expression
Product: PLA2G4A
Activated by: STAT3 (dimer)-active {active} [nucleus]
PMID: 15322111, 12529382

Reaction 117
Inputs: RAB5/GDP {inactive} + GTP
Outputs: RAB5/GTP {active, form 1} + GDP
Enzyme or catalyst: PDGF-BB/PDGFRB (dimer) {active, form 1} [integral to membrane]
Where:
  RAB5/GDP {inactive} = complex of GDP, RAB5 (RAB5A)
  RAB5/GTP {active, form 1} = complex of RAB5 (RAB5A), GTP
PMID: 15152255
Next: step 118

Reaction 118: Complex assembly
Inputs: RAB5/GTP {active, form 1} + alpha actinin 4 (ACTN4) + RNTRE (USP6NL)
Outputs: RAB5/GTP/RNTRE/alpha actinin 4 {active} [actin cytoskeleton]
Where:
  RAB5/GTP/RNTRE/alpha actinin 4 {active} = complex of RNTRE (USP6NL), GTP, alpha actinin 4 (ACTN4), RAB5 (RAB5A)
PMID: 15152255
Next: actin cytoskeleton organization

Reaction 119: Complex assembly
Inputs: NCK1-2 [cytoplasm] + p130 CAS (BCAR1) {O4'-phospho-L-tyrosine}
Outputs: NCK1-2/p130 Cas
Enzyme or catalyst: PDGF-BB/PDGFRB (dimer) {active, form 1} [integral to membrane]
PMID: 11027258, 18765673, 16769879, 10523848
Next: actin cytoskeleton reorganization

Reaction 120: Transport with reaction
Inputs: STAT1 [nucleus]
Outputs: STAT1 {O4'-phospho-L-tyrosine at 701} [cytoplasm]
Enzyme or catalyst: PDGF-BB/PDGFRB (dimer) {active, form 1} [integral to membrane]
PMID: 10380880, 9484840, 10207096
Next: step 121

Reaction 121: Complex assembly
Inputs: 2 STAT1 {O4'-phospho-L-tyrosine at 701} [cytoplasm]
Outputs: STAT1 (dimer)-active {active} [nucleus]
PMID: 10380880, 9484840, 10207096